Compound: 8-Hydroxy-3,4-dichlorodibenzofuran
KEGG compound C15239
Also called: 6,7-Dichloro-2-dibenzofuranol

[Properties]
- Formula: C12H6Cl2O2
- Exact mass: 251.9745
- Mol weight: 253.08

[Cross-references]
- PubChem: 17396236
- ChEBI: 79741
- NIKKAJI: J2.791.372E
